# 2,5-Furandicarboxylate
KEGG compound C20450
Also called: Furan-2,5-dicarboxylate

Properties
* Formula: C6H4O5
* Exact mass: 156.0059
* Mol weight: 156.09

Reactions
* 2,5-Furandicarboxylate <=> 2-Furoate + CO2 (R10213)
* 5-(Dihydroxymethyl)furan-2-carboxylate + Oxygen <=> 2,5-Furandicarboxylate + Hydrogen peroxide (R10857, EC 1.1.3.47)
* 5-Hydroxymethyl-2-furaldehyde + 3 Oxygen + 2 H2O <=> 2,5-Furandicarboxylate + 3 Hydrogen peroxide (R10858, EC 1.1.3.47)

Pathways
* Furfural degradation (map00365)
* Microbial metabolism in diverse environments (map01120)

Cross-references
* CAS: 3238-40-2
* PubChem: 163312187
* PDB-CCD: 7FN[PDBj]
